# RORA
Type: protein
Organism: Homo sapiens
Identifier: P35398
Protein name: Nuclear receptor ROR-alpha

Targets:
1. RORA down-regulates the activity of NR1D1 by binding. PMID 20817722
2. RORA increases the expression of ARNTL by transcriptional regulation. PMID 24737872, PMID 20817722
3. RORA increases the expression of CAV3 by transcriptional regulation (indirect). PMID 15199055
4. RORA increases the expression of CPT1B by transcriptional regulation (indirect). PMID 15199055
5. RORA increases the expression of ITPR1 by transcriptional regulation. PMID 19381306
6. RORA increases the expression of NLGN1 by transcriptional regulation. PMID 28608249
7. RORA increases the expression of NPAS2 by transcriptional regulation. PMID 20817722
8. RORA increases the expression of NTRK2 by transcriptional regulation. PMID 28608249
9. RORA increases the expression of PCP2 by transcriptional regulation. PMID 19381306
10. RORA increases the expression of PCP4 by transcriptional regulation. PMID 19381306
11. RORA increases the expression of SHH by transcriptional regulation. PMID 19381306
12. RORA increases the expression of SLC1A6 by transcriptional regulation. PMID 19381306